Enoximone (USAN/INN)
KEGG drug D04004
Also called: Perfan (TN)

## Properties
  Formula: C12H12N2O2S
  Exact mass: 248.0619
  Mol weight: 248.30

## Efficacy
  Cardiotonic, Phosphodiesterase 3 inhibitor

## Targets
  PDE3

## Pathways of the targets
  Purine metabolism (hsa00230)
  cGMP-PKG signaling pathway (hsa04022)
  cAMP signaling pathway (hsa04024)
  Apelin signaling pathway (hsa04371)

## Interactions
  Drug interaction

## Class
  Cardiovascular agent
  DG01703  Cardiotonic
  DG01507  Phosphodiesterase III inhibitor

## Classification
  Anatomical Therapeutic Chemical (ATC) classification > C CARDIOVASCULAR SYSTEM > C01 CARDIAC THERAPY > C01C CARDIAC STIMULANTS EXCL. CARDIAC GLYCOSIDES > C01CE Phosphodiesterase inhibitors > C01CE03 Enoximone
  Drug groups > Cardiovascular agent > DG01703  Cardiotonic
  Drug groups > Cardiovascular agent > DG01507  Phosphodiesterase III inhibitor
  Target-based classification of drugs > Enzymes > Hydrolases (EC3) > Phosphodiesterases > PDE3

## Comment
  ATC code: C01CE03

## Cross-references
  CAS: 77671-31-9
  PubChem: 17397999
  LigandBox: D04004
  NIKKAJI: J22.780C
